EC 1.2.4.4: 3-methyl-2-oxobutanoate dehydrogenase (2-methylpropanoyl-transferring) (BRENDA) (part 1 of 6)
Reaction: 3-methyl-2-oxobutanoate + [dihydrolipoyllysine-residue (2-methylpropanoyl)transferase] lipoyllysine = [dihydrolipoyllysine-residue (2-methylpropanoyl)transferase] S-(2-methylpropanoyl)dihydrolipoyllysine + CO2
Class: Oxidoreductases > Acting on the aldehyde or oxo group of donors > With a disulfide as acceptor
Synonyms: 2-oxoisocaproate dehydrogenase, 2-oxoisovalerate dehydrogenase, 2-oxoisovalerate dehydrogenase (lipoate), alpha-keto-beta-methylvalerate dehydrogenase, alpha-ketoacid dehydrogenase, alpha-ketoisocaproate dehydrogenase, alpha-ketoisocaproic dehydrogenase, alpha-ketoisocaproic-alpha-keto-beta-methylvaleric dehydrogenase, alpha-ketoisovalerate dehydrogenase, alpha-oxoisocaproate dehydrogenase, BCDH, BCKA dehydrogenase, BCKADC, BCKD, BCKDC, BCKDH, BCKDH E1-alpha, BCKDH E1-beta, BCKDHB, BCKDHc, BCOA, BCOAD, Bkd, bkdF, branched chain alpha-ketoacid dehydrogenase complex, branched chain keto acid dehydrogenase, branched-chain (-2-oxoacid BCD) dehydrogenase, branched-chain 2-keto acid dehydrogenase, branched-chain 2-oxo acid dehydrogenase, branched-chain alpha-keto acid decarboxylase/dehydrogenase, branched-chain alpha-keto acid dehydrogenase, branched-chain alpha-keto acid dehydrogenase complex, branched-chain alpha-keto acid dehydrogenase E1beta subunit, branched-chain alpha-ketoacid dehydrogenase, branched-chain alpha-ketoacid dehydrogenase complex, branched-chain alpha-ketoacid dehydrogenase enzyme complex, branched-chain alpha-ketoacid dehydrogenase multienzyme complex, branched-chain alpha-oxo acid dehydrogenase, branched-chain keto acid dehydrogenase, branched-chain keto acid dehydrogenase complex, branched-chain ketoacid dehydrogenase, branched-chain ketoacid dehydrogenase E1, dehydrogenase, 2-oxoisocaproate, dehydrogenase, 2-oxoisovalerate (lipoate), dehydrogenase, branched chain alpha-keto acid, DHalpha, dihydrolipoyl acyl-transferase, dihydrolipoyl transacylase, E1b, E1b component, E1b component of the 2-oxo acid dehydrogenase complex, E2, EC 1.2.4.3, More
BRENDA pathways: acetyl CoA biosynthesis; citric acid cycle; valine metabolism
MetaCyc pathways: 1-butanol autotrophic biosynthesis (engineered); 2-oxobutanoate degradation I; 2-oxoisovalerate decarboxylation to isobutanoyl-CoA; L-leucine degradation I; L-threonine degradation V; L-valine degradation I; TCA cycle I (prokaryotic); TCA cycle II (plants and fungi); TCA cycle III (animals); TCA cycle VIII (Chlamydia); anaerobic energy metabolism (invertebrates, mitochondrial); even iso-branched-chain fatty acid biosynthesis; odd iso-branched-chain fatty acid biosynthesis; photosynthetic 3-hydroxybutanoate biosynthesis (engineered); pyruvate fermentation to acetate II; pyruvate fermentation to acetate V; superpathway of glycolysis, pyruvate dehydrogenase, TCA, and glyoxylate bypass
KEGG pathways: Biosynthesis of secondary metabolites; Microbial metabolism in diverse environments; Valine, leucine and isoleucine degradation

Protein:
- Bos taurus, Homo sapiens, Oryctolagus cuniculus, Rattus norvegicus, Pseudomonas putida, Pseudomonas aeruginosa, Ovis aries, Vigna radiata, Saccharomyces cerevisiae, Streptomyces avermitilis, Enterococcus faecalis, Arabidopsis thaliana, Thermus thermophilus, Thermus thermophilus HB8 / ATCC 27634 / DSM 579, Mus musculus, Streptomyces coelicolor, Haloferax volcanii, Thermoplasma acidophilum, Caenorhabditis elegans, Streptomyces sp., Streptomyces sp. M10, Escherichia coli, Staphylococcus aureus, Staphylococcus aureus JE2 [Reed 1985, Aevarsson 2000, Randle 1987, Sykes 1987, Sykes 1988, Chuang 1990, Nobukuni 1990, Lau 1990, Harris 1988, Argiles 1989, Sokatch 1988, Chuang 1988, Paxton 1988, Pettit 1988, Cook 1988, Danner 1988, Beggs 1988, Johnson 1972, Parker 1978a, Pettit 1978, Danner 1979, Sokatch 1981, Ono 1987, Shimomura 1987, Goodwin 1987]
- further papers [Paxton 1986, McCully 1986, Morrison 1983, Paxton 1982, Paul 1982, Danner 1980, Gerbling 1988, Parker 1978b, Danner 1975, Parker 1978c, Sinclair 1993, Dickinson 2000, Hester 2000, Denoya 1995, Ward 1999, Zhao 1994, Hester 1995, Aevarsson 1999, Fujiki 2000, Hawes 1995, Wynn 1998, Odessey 1982, Naik 2002, Wynn 2003, Li 2004]
- further papers [Nakai 2004, Li 2003, Naik 2004, Wynn 2004, Murakami 2005, Nakai 2006, Mersey 2005, Sprusansky 2005, Chang 2006, Brosnan 2006, Shimomura 2006, Machius 2006, Madhusudhan 2000, Al-Mailem 2008, Heath 2007, Kang 2008, Nakai 2008, Li 2007, Matsumoto 2010, Skvorak 2009a, Bajotto 2009, Skvorak 2009b, Knapik-Czajka 2013, Cole 2012, Brautigam 2011]
- further papers [Knapik-Czajka 2014, Tso 2013, Jia 2016, Lee 2015, Kumaran 2013, Kadota 2013, Peng 2015, Cui 2017, Singh 2018]
- female Wistar rats; Rattus norvegicus [Shiraki 2005]
- the lipoic acid-bearing domain is part of the E2 transacylase subunit of the branched-chain alpha-keto acid dehydrogenase complex; Homo sapiens [Chang 2002]
- A0A024R0K3 (subunit alpha); Homo sapiens [Hull 2018]
- Bckdha (P11960), Bckdhb (P35738) (P11960 i.e. E1 subunit alpha, P35738 i.e. E1 subunit beta); Rattus norvegicus [Knapik-Czajka 2021]
- Bckdhb (P35738); Rattus norvegicus [Islam 2007]
- TT_C1757 (Q72GU1); Thermus thermophilus, Thermus thermophilus HB27 / ATCC BAA-163 / DSM 7039 [Song 2015]

Reaction and mechanism:
- 3-methyl-2-oxobutanoate + [dihydrolipoyllysine-residue (2-methylpropanoyl)transferase] lipoyllysine = [dihydrolipoyllysine-residue (2-methylpropanoyl)transferase] S-(2-methylpropanoyl)dihydrolipoyllysine + CO2 + 2 H+ (residues His146beta' and His291alpha of E1b component are essential for catalysis); Homo sapiens [Wynn 2003]
- 3-methyl-2-oxobutanoate + [dihydrolipoyllysine-residue (2-methylpropanoyl)transferase] lipoyllysine = [dihydrolipoyllysine-residue (2-methylpropanoyl)transferase] S-(2-methylpropanoyl)dihydrolipoyllysine + CO2 + 2 H+ (substrate recognition and reaction mechanism); Homo sapiens [Li 2004]
- 3-methyl-2-oxobutanoate + [dihydrolipoyllysine-residue (2-methylpropanoyl)transferase] lipoyllysine = [dihydrolipoyllysine-residue (2-methylpropanoyl)transferase] S-(2-methylpropanoyl)dihydrolipoyllysine + CO2 + 2 H+ (substrate recognition and reaction mechanism, involving residues Gly131beta-Gln131beta, Phe66alpha, Tyr86beta, Tyr95alpha, Met128alpha, His131alpha of component E1); Thermus thermophilus [Nakai 2004]
- 3-methyl-2-oxobutanoate + [dihydrolipoyllysine-residue (2-methylpropanoyl)transferase] lipoyllysine = [dihydrolipoyllysine-residue (2-methylpropanoyl)transferase] S-(2-methylpropanoyl)dihydrolipoyllysine + CO2 + 2 H+ (the multienzyme complex catalyzes a thiamine diphosphate- and Mg2+-dependent oxidative decarboxylation of branched-chain keto acids with the formation of branched-chain acyl-CoA and reduction of NAD+ to NADH: R1R2CHCOCOOH + NAD+ + CoASH = R1R2CHCO-S-CoA + NADH + CO2, component E1 (EC 1.2.4.4, branched-chain keto acid dehydrogenase), component E2 (no EC number, branched-chain acyltransferase), component E3 (EC 1.8.1.4, dihydrolipoamide dehydrogenase), partial reactions catalyzed by the multienzyme complex: 1. R1R2CHCOCOOH + E1-(thiamine diphosphate) = E1-(thiamine diphosphate)-COHCHR1R2 + CO2, 2. E1-(thiamine diphosphate)-COHCHR1R2 + lipoyl-E2 = R1R2CHCO-SCoA + dihydrolipoyl-E2, 4. dihydrolipoyl-E2 + NAD+ = lipoyl-E2 + NADH, the multienzyme complex also contains small amounts of a specific kinase and a specific phosphatase which modulate the activity of E1 by phosphorylation and dephosphorylation); Rattus norvegicus, Bos taurus, Oryctolagus cuniculus [Randle 1987]

Natural substrates and products:
- branched-chain alpha-ketoacid dehydrogenase multienzyme complex BCKDC which is regulated by phosphorylation of component E1b, residue Ser292 of the alpha-domain, in response to hormone and dietary stimuli, phosphorylation induces a conformational change of E1b phosphorylation loop which prevents binding of the E2b component, thiamine diphosphate and His291alpha are involved, overview; Homo sapiens [Wynn 2004]
- enzyme complex is induced by growth on branched-chain amino acid or keto acid and repressed by growth in the presence of glucose or ammonium ion; Pseudomonas putida [Hester 2000]
- enzyme is involved in the catabolism of branched-chain 2-oxo acids; Enterococcus faecalis [Ward 1999]
- enzyme regulates the catabolism of branched-chain amino acids, and is regulated by phosphorylation-dephosphorylation; Rattus norvegicus [Shiraki 2005]
- enzyme-deficiency leads to inherited marple syrup urine disease MSUD; Homo sapiens [Naik 2004]
- high-protein diet increases the enzyme concentration in rat liver, protein-free diet decreases enzyme concentration in rat liver; Rattus norvegicus [Beggs 1988]
- patients with type IA maple syrup urine disease show missense mutations in the E1 alpha-subunit resulting in the loss of E1 and branched-chain ketoacid dehydrogenase activity; Homo sapiens [Wynn 1998]
- regulation by phosphorylation-dephosphorylation; Bos taurus, Oryctolagus cuniculus [Pettit 1978, Paxton 1982]
- regulation of the enzyme complex by phosphorylation and dephosphorylation; Bos taurus [Reed 1985]
- starvation causes a significant decrease in activity in maternal tissues; Ovis aries [Goodwin 1987]
- the 2-oxoisovalerate dehydrogenase alpha subunit interacts directly with the superoxid dismutase of Thermus thermophilus; Thermus thermophilus, Thermus thermophilus HB27 / ATCC BAA-163 / DSM 7039 [Song 2015]
- the activity of the multienzyme complex is regulated by reversible phosphorylation of the alpha-subunit of the E1 component, EC 1.2.4.4.; Bos taurus [Cook 1988]
- the enzyme can be regulated by an endogenous protein kinase; Rattus norvegicus [Odessey 1982]
- the enzyme catalyzes a reaction of branched-chain amino acid catabolism which constitutes a crucial step to provide fatty acid precursors for antibiotic biosynthesis; Streptomyces avermitilis [Denoya 1995]
- the enzyme complex is regulated by reversible phosphorylation, complex is inactive in the phosphorylated form and active in the dephosphorylated form; Bos taurus [Randle 1987]
- the intramitochondrial pyruvate dehydrogenase complex and the branched-chain 2-oxo acid dehydrogenase complex are responsible for the oxidative decarboxylation of 2-oxobutanoate, the branched-chain 2-oxo acid dehydrogenase complex is probably the more important complex; Rattus norvegicus [Paxton 1986]
- the lipoic acid-bearing domain of enzyme complex component E2 plays a central role in substrate channeling in the mitochondrial multienzyme complex; Homo sapiens [Chang 2002]
- the multienzyme complex is able to activate the branched fatty acids which are formed by transamination of Leu, Val, and Ile; Vigna radiata [Gerbling 1988]
- thiamine increases the specific activity of the human liver enzyme complex; Homo sapiens [Danner 1975]
- 2-oxo-isocaproate + [dihydrolipoyllysine-residue (2-methylpropanoyl)transferase] lipoyllysine -> [dihydrolipoyllysine-residue (2-methylpropanoyl)transferase] S-(2-methylbutanoyl)dihydrolipoyllysine + CO2; Rattus norvegicus, Bos taurus [Matsumoto 2010]
- 2-oxoisocaproate + NAD+ + CoA -> 3-methylbutanoyl-CoA + CO2 + NADH + H+; Mus musculus [Tso 2013]
- 3-methyl-2-oxobutanoate + [dihydrolipoyllysine-residue (2-methylpropanoyl)transferase] lipoyllysine -> [dihydrolipoyllysine-residue (2-methylpropanoyl)transferase] S-(2-methylpropanoyl)dihydrolipoyllysine + CO2; Mus musculus, Rattus norvegicus [Skvorak 2009b, Knapik-Czajka 2013]
- 3-methyl-2-oxobutanoate + [dihydrolipoyllysine-residue(2-methylpropanoyl)transferase]-lipoyllysine -> [dihydrolipoyllysine-residue (2-methylpropanoyl)transferase] S-(2-methylpropanoyl)dihydrolipoyllysine + CO2; Homo sapiens [Li 2004]
- 3-methyl-2-oxobutanoate + [dihydrolipoyllysine-residue(2-methylpropanoyl)transferase]-lipoyllysine <=> [dihydrolipoyllysine-residue (2-methylpropanoyl)transferase] S-(2-methylpropanoyl)dihydrolipoyllysine + CO2; Thermus thermophilus, Thermus thermophilus HB8 / ATCC 27634 / DSM 579 [Nakai 2004]
- alpha-keto-beta-methylvaleric acid + NADH -> ?; Homo sapiens [Machius 2006]
- alpha-ketoisocaproic acid + NADH -> ?; Homo sapiens [Machius 2006]
- alpha-ketoisovaleric acid + NADH -> ?; Homo sapiens [Machius 2006]
- lipoic acid + CoA + NAD+ -> ?; Escherichia coli [Kumaran 2013]

References:
[Reed 1985] Reed, L.J.; Damuni, Z.; Merryfield, M.L. Regulation of mammalian pyruvate and branched-chain alpha-keto acid dehydrogenase complexes by phosphorylation-dephosphorylation (1985), Curr. Top. Cell. Regul., 27, 41-49.
[Aevarsson 2000] Aevarsson, A.; Chuang, J.L.; Wynn, R.M.; Turley, S.; Chuang, D.T.; Hol, W.G.J. Crystal structure of human branched-chain alpha-ketoacid dehydrogenase and the molecular basis of multienzyme complex deficiency in maple syrup urine disease (2000), Structure, 8, 277-291.
[Randle 1987] Randle, P.J.; Patston, P.A.; Espinal, J. Branched-chain ketoacid dehydrogenase (1987), The Enzymes, 3rd Ed. (Boyer, P. D. , ed. ), 18, 97-121.
[Sykes 1987] Sykes, P.J.; Burns, G.; Menard, J.; Hatter, K.; Sokatch, J.R. Molecular cloning of genes encoding branched-chain keto acid dehydrogenase of Pseudomonas putida (1987), J. Bacteriol., 169, 1619-1625.
[Sykes 1988] Sykes, P.J.; Sokatch, J.R. Cloning of genes for branched-chain keto acid dehydrogenase in Pseudomonas putida (1988), Methods Enzymol., 166, 350-359.
[Chuang 1990] Chuang, J.L.; Cox, R.P.; Chuang, D.T. Molecular cloning of the mature E1b-beta subunit of human branched-chain alpha-keto acid dehydrogenase complex (1990), FEBS Lett., 262, 305-309.
[Nobukuni 1990] Nobukuni, Y.; Mitsubuchi, H.; Endo, F.; Asaka, J.; Oyama, R.; Titani, K.; Matsuda, I. Isolation and characterization of a complementary DNA clone coding for the E1 beta subunit of the bovine branched-chain alpha-ketoacid dehydrogenase complex: complete amino acid sequence of the precursor protein and its proteolytic processing (1990), Biochemistry, 29, 1154-1160.
[Lau 1990] Lau, K.S.; Cooper, A.J.L.; Chuang, D.T. Inhibition of the bovine branched-chain 2-oxo acid dehydrogenase complex and its kinase by arylidenepyruvates (1990), Biochim. Biophys. Acta, 1038, 360-366.
[Harris 1988] Harris, R.A.; Kuntz, M.J.; Simpson, R. Inhibition of branched-chain alpha-keto acid dehydrogenase kinase by alpha-chloroisocaproate (1988), Methods Enzymol., 166, 114-123.
[Argiles 1989] Argiles, J.M.; Lopez-Soriano, F.J. Oxidation of branched-chain amino acids in tumor-bearing rats (1989), Biochem. Soc. Trans., 17, 1044-1045.
[Sokatch 1988] Sokatch, J.R. Purification of branched-chain keto acid dehydrogenase and lipoamide dehydrogenase-valine from Pseudomonas (1988), Methods Enzymol., 166, 342-350.
[Chuang 1988] Chuang, D.T. Assays for E1 and E2 components of the branched-chain keto acid dehydrogenase complex (1988), Methods Enzymol., 166, 146-154.
[Paxton 1988] Paxton, R. Branched-chain alpha-keto acid dehydrogenase and its kinase from rabbit liver and heart (1988), Methods Enzymol., 166, 313-320.
[Pettit 1988] Pettit, F.H.; Reed, L.J. Branched-chain alpha-keto acid dehydrogenase complex from bovine kidney (1988), Methods Enzymol., 166, 309-312.
[Cook 1988] Cook, K.G.; Yeaman, S.J. Purification, resolution, and reconstitution of branched-chain 2-keto acid dehydrogenase complex from bovine kidney (1988), Methods Enzymol., 166, 303-308.
[Danner 1988] Danner, D.J.; Heffelfinger, S.C. Isolation of branched-chain alpha-keto acid dehydrogenase as active complex from bovine liver (1988), Methods Enzymol., 166, 298-302.
[Beggs 1988] Beggs, M.; Randle, P.J. Activity of branched-chain 2-oxo acid dehydrogenase complex in rat liver mitochondria and in rat liver (1988), Biochem. J., 256, 929-934.
[Johnson 1972] Johnson, W.A.; Connelly, J.L. Cellular localization and characterization of bovine liver branched-chain -keto acid dehydrogenases (1972), Biochemistry, 11, 1967-1973.
[Parker 1978a] Parker, P.J.; Randle, P.J. Partial purification and properties of branched-chain 2-oxo acid dehydrogenase of ox liver (1978), Biochem. J., 171, 751-757.
[Pettit 1978] Pettit, F.H.; Yeaman, S.J.; Reed, L.J. Purification and characterization of branched chain alpha-keto acid dehydrogenase complex of bovine kidney (1978), Proc. Natl. Acad. Sci. USA, 75, 4881-4885.
[Danner 1979] Danner, D.J.; Katz Lemmon, S.; Besharse, J.C.; Elsas, L.J. Purification and characterization of branched chain alpha-ketoacid dehydrogenase from bovine liver mitochondria (1979), J. Biol. Chem., 254, 5522-5526.
[Sokatch 1981] Sokatch, J.R.; McCully, V.; Roberts, C.M. Purification of a branched-chain keto acid dehydrogenase from Pseudomonas putida (1981), J. Bacteriol., 148, 647-652.
[Ono 1987] Ono, K.; Hakozaki, M.; Kimura, A.; Kochi, H. Purification, resolution, and reconstitution of rat liver branched-chain alpha-keto acid dehydrogenase complex (1987), J. Biochem., 101, 19-27.
[Shimomura 1987] Shimomura, Y.; Paxton, R.; Ozawa, T.; Harris, R.A. Purification of branched chain alpha-ketoacid dehydrogenase complex from rat liver (1987), Anal. Biochem., 163, 74-78.
[Goodwin 1987] Goodwin, G.W.; Gibboney, W.; Paxton, R.; Harris, R.A.; Lemons, J.A. Activities of branched-chain amino acid aminotransferase and branched-chain 2-oxo acid dehydrogenase complex in tissues of maternal and fetal sheep (1987), Biochem. J., 242, 305-308.
[Paxton 1986] Paxton, R.; Scislowski, P.W.D.; Davis, E.J.; Harris, R.A. Role of branched-chain 2-oxo acid dehydrogenase and pyruvate dehydrogenase in 2-oxobutyrate metabolism (1986), Biochem. J., 234, 295-303.
[McCully 1986] McCully, V.; Burns, G.; Sokatch, J.R. Resolution of branched-chain oxo acid dehydrogenase complex of Pseudomonas aeruginosa PAO (1986), Biochem. J., 233, 737-742.
[Morrison 1983] Morrison, E.Y.S.A.; Mullings, K. Isolation of a branched chain alpha-keto acid dehydrogenase from rabbit liver (1983), Biochim. Biophys. Acta, 755, 225-228.
[Paxton 1982] Paxton, R.; Harris, R.A. Isolation of rabbit liver branched chain alpha-ketoacid dehydrogenase and regulation by phosphorylation (1982), J. Biol. Chem., 257, 14433-14439.
[Paul 1982] Paul, H.S.; Adibi, S.A. Activation of hepatic branched chain alpha-keto acid dehydrogenase by a skeletal muscle factor (1982), J. Biol. Chem., 257, 12581-12588.
[Danner 1980] Danner, D.J.; Lemmon, S.K.; Elsas, L.J. Stabilization of mammalian liver branched-chain alpha-ketoacid dehydrogenase by thiamin pyrophosphate (1980), Arch. Biochem. Biophys., 202, 23-28.
[Gerbling 1988] Gerbling, H.; Gerhardt, B. Oxidative decarboxylation of branched-chain 2-oxo fatty acids by higher plant peroxisomes (1988), Plant Physiol., 88, 13-15.
[Parker 1978b] Parker, P.J.; Randle, P.J. Inactivation of rat heart branched-chain 2-oxoacid dehydrogenase complex by adenosine triphosphate (1978), FEBS Lett., 95, 153-156.
[Danner 1975] Danner, D.J.; Davidson, E.D.; Elsas, L.J. Thiamine increases the specific activity of human liver branched chain alpha-ketoacid dehydrogenase (1975), Nature, 254, 529-530.
[Parker 1978c] Parker, P.J.; Randle, P.J. Branched chain 2-oxo-acid dehydrogenase complex of rat liver (1978), FEBS Lett., 90, 183-186.
[Sinclair 1993] Sinclair, D.A.; Dawes, I.W.; Dickinson, J.R. Purification and characterization of the branched chain alpha-ketoacid dehydrogenase complex from Saccharomyces cerevisiae (1993), Biochem. Mol. Biol. Int., 31, 911-922.
[Dickinson 2000] Dickinson, J.R. Branched-chain keto acid dehydrogenase of yeast (2000), Methods Enzymol., 324, 389-398.
[Hester 2000] Hester, K.L.; Luo, J.; Sokatch, J.R. Purification of Pseudomonas putida branched-chain keto acid dehydrogenase E1 component (2000), Methods Enzymol., 324, 129-138.
[Denoya 1995] Denoya, C.D.; Fedechko, R.W.; Hafner, E.W.; McArthur, H.A.; Morgenstern, M.R.; Skinner, D.D.; Stutzman-Engwall, K.; Wax, R.G.; Wernau, W.C. A second branched-chain alpha-keto acid dehydrogenase gene cluster (bkdFGH) from Streptomyces avermitilis: its relationship to avermectin biosynthesis and the construction of a bkdF mutant suitable for the production of novel antiparasitic avermectins (1995), J. Bacteriol., 177, 3504-3511.
[Ward 1999] Ward, D.E.; Ross, R.P.; Van der Weijden, C.C.; Snoep, J.L.; Claiborne, A.L. Catabolism of branched-chain alpha-keto acids in Enterococcus faecalis: the bkd gene cluster, enzymes, and metabolic route (1999), J. Bacteriol., 181, 5433-5442.
[Zhao 1994] Zhao, Y.; Hawes, J.; Popov, K.M.; Jaskiewicz, J.; Shimomura, Y.; Crabb, D.W.; Harris, R.A. Site-directed mutagenesis of phosphorylation sites of the branched chain alpha-ketoacid dehydrogenase complex (1994), J. Biol. Chem., 269, 18583-18587.
[Hester 1995] Hester, K.; Luo, J.; Burns, B.; Braswell, E.H.; Sokatch, J.R. Purification of active E1alpha2beta2 of Pseudomonas putida branched-chain-oxoacid dehydrogenase (1995), Eur. J. Biochem., 233, 828-836.
[Aevarsson 1999] Aevarsson, A.; Seger, K.; Turley, S.; Sokatch, J.R.; Hol, W.G.J. Crystal structure of 2-oxoisovalerate dehydrogenase and the architecture of 2-oxo acid dehydrogenase multienzyme complexes (1999), Nat. Struct. Biol., 6, 785-792.
[Fujiki 2000] Fujiki, Y.; Sato, T.; Ito, M.; Watanabe, A. Isolation and characterization of cDNA clones for the E1beta and E2 subunits of the branched-chain alpha-ketoacid dehydrogenase complex in Arabidopsis (2000), J. Biol. Chem., 275, 6007-6013.
[Hawes 1995] Hawes, J.W.; Schnepf, R.J.; Jenkins, A.E.; Shimomura, Y.; Popov, K.M.; Harris, R.A. Roles of amino acid residues surrounding phosphorylation site 1 and branched-chain alpha-ketoacid dehydrogenase (BCKDH) in catalysis and phosphorylation site recognition by BCKDH kinase (1995), J. Biol. Chem., 270, 31071-31076.
[Wynn 1998] Wynn, R.M.; Davie, J.R.; Chuang, J.L.; Cote, C.D.; Chuang, D.T. Impaired assembly of E1 decarboxylase of the branched-chain alpha-ketoacid dehydrogenase complex in type IA maple syrup urine disease (1998), J. Biol. Chem., 273, 13110-13118.
[Odessey 1982] Odessey, R. Purification of rat kidney branched-chain oxo acid dehydrogenase complex with endogenous kinase activity (1982), Biochem. J., 204, 353-356.
[Shiraki 2005] Shiraki, M.; Shimomura, Y.; Miwa, Y.; Fukushima, H.; Murakami, T.; Tamura, T.; Tamura, N.; Moriwaki, H. Activation of hepatic branched-chain alpha-keto acid dehydrogenase complex by tumor necrosis factor-alpha in rats (2005), Biochem. Biophys. Res. Commun., 328, 973-978.
[Naik 2002] Naik, M.T.; Chang, Y.C.; Huang, T.H. Folding kinetics of the lipoic acid-bearing domain of human mitochondrial branched chain alpha-ketoacid dehydrogenase complex (2002), FEBS Lett., 530, 133-138.
[Chang 2002] Chang, C.F.; Chou, H.T.; Chuang, J.L.; Chuang, D.T.; Huang, T.H. Solution structure and dynamics of the lipoic acid-bearing domain of human mitochondrial branched-chain alpha-keto acid dehydrogenase complex (2002), J. Biol. Chem., 277, 15865-15873.
[Wynn 2003] Wynn, R.M.; Machius, M.; Chuang, J.L.; Li, J.; Tomchick, D.R.; Chuang, D.T. Roles of His291-alpha and His146-beta' in the reductive acylation reaction catalyzed by human branched-chain alpha-ketoacid dehydrogenase: refined phosphorylation loop structure in the active site (2003), J. Biol. Chem., 278, 43402-43410.
[Li 2004] Li, J.; Wynn, R.M.; Machius, M.; Chuang, J.L.; Karthikeyan, S.; Tomchick, D.R.; Chuang, D.T. Cross-talk between thiamin diphosphate binding and phosphorylation loop conformation in human branched-chain alpha-keto acid decarboxylase/dehydrogenase (2004), J. Biol. Chem., 279, 32968-32978.
[Nakai 2004] Nakai, T.; Nakagawa, N.; Maoka, N.; Masui, R.; Kuramitsu, S.; Kamiya, N. Ligand-induced conformational changes and a reaction intermediate in branched-chain 2-oxo acid dehydrogenase (E1) from Thermus thermophilus HB8, as revealed by X-ray crystallography (2004), J. Mol. Biol., 337, 1011-1033.
[Li 2003] Li, L.; Thipyapong, P.; Breeden, D.C.; Steffens, J.C. Overexpression of a bacterial branched-chain alpha-keto acid dehydrogenase complex in Arabidopsis results in accumulation of branched-chain acyl-CoAs and alteration of free amino acid composition in seeds (2003), Plant Sci., 165, 1213-1219.
[Naik 2004] Naik, M.T.; Huang, T.H. Conformational stability and thermodynamic characterization of the lipoic acid bearing domain of human mitochondrial branched chain alpha-ketoacid dehydrogenase (2004), Protein Sci., 13, 2483-2492.
[Wynn 2004] Wynn, R.M.; Kato, M.; Machius, M.; Chuang, J.L.; Li, J.; Tomchick, D.R.; Chuang, D.T. Molecular mechanism for regulation of the human mitochondrial branched-chain alpha-ketoacid dehydrogenase complex by phosphorylation (2004), Structure, 12, 2185-2196.
[Murakami 2005] Murakami, T.; Matsuo, M.; Shimizu, A.; Shimomura, Y. Dissociation of branched-chain alpha-keto acid dehydrogenase kinase (BDK) from branched-chain alpha-keto acid dehydrogenase complex (BCKDC) by BDK inhibitors (2005), J. Nutr. Sci. Vitaminol., 51, 48-50.
[Nakai 2006] Nakai, N.; Shimomura, Y.; Tamura, T.; Tamura, N.; Hamada, K.; Kawano, F.; Ohira, Y. Leucine-induced activation of translational initiation is partly regulated by the branched-chain alpha-keto acid dehydrogenase complex in C2C12 cells (2006), Biochem. Biophys. Res. Commun., 343, 1244-1250.
[Mersey 2005] Mersey, B.D.; Jin, P.; Danner, D.J. Human microRNA (miR29b) expression controls the amount of branched chain alpha-ketoacid dehydrogenase complex in a cell (2005), Hum. Mol. Genet., 14, 3371-3377.
[Sprusansky 2005] Sprusansky, O.; Stirrett, K.; Skinner, D.; Denoya, C.; Westpheling, J. The bkdR gene of Streptomyces coelicolor is required for morphogenesis and antibiotic production and encodes a transcriptional regulator of a branched-chain amino acid dehydrogenase complex (2005), J. Bacteriol., 187, 664-671.
[Chang 2006] Chang, C.F.; Chou, H.T.; Lin, Y.J.; Lee, S.J.; Chuang, J.L.; Chuang, D.T.; Huang, T.H. Structure of the subunit binding domain and dynamics of the di-domain region from the core of human branched chain alpha-ketoacid dehydrogenase complex (2006), J. Biol. Chem., 281, 28345-28353.
[Brosnan 2006] Brosnan, J.T.; Brosnan, M.E. Branched-chain amino acids: enzyme and substrate regulation (2006), J. Nutr., 136, 207S-211S.
[Shimomura 2006] Shimomura, Y.; Honda, T.; Shiraki, M.; Murakami, T.; Sato, J.; Kobayashi, H.; Mawatari, K.; Obayashi, M.; Harris, R.A. Branched-chain amino acid catabolism in exercise and liver disease (2006), J. Nutr., 136, 250S-253S.
[Machius 2006] Machius, M.; Wynn, R.M.; Chuang, J.L.; Li, J.; Kluger, R.; Yu, D.; Tomchick, D.R.; Brautigam, C.A.; Chuang, D.T. A versatile conformational switch regulates reactivity in human branched-chain alpha-ketoacid dehydrogenase (2006), Structure, 14, 287-298.
[Madhusudhan 2000] Madhusudhan, K.T.; Sokatch, J.R. Purification of branched-chain keto acid dehydrogenase regulator from Pseudomonas putida (2000), Methods Enzymol., 324, 329-335.
[Al-Mailem 2008] Al-Mailem, D.M.; Hough, D.W.; Danson, M.J. The 2-oxoacid dehydrogenase multienzyme complex of Haloferax volcanii (2008), Extremophiles, 12, 89-96.
[Heath 2007] Heath, C.; Posner, M.G.; Aass, H.C.; Upadhyay, A.; Scott, D.J.; Hough, D.W.; Danson, M.J. The 2-oxoacid dehydrogenase multi-enzyme complex of the archaeon Thermoplasma acidophilum - recombinant expression, assembly and characterization (2007), FEBS J., 274, 5406-5415.
[Kang 2008] Kang, H.; Lee, S.K.; Cho, S.W.; Lee, S.H.; Kwack, K. Branched chain alpha-keto acid dehydrogenase, E1-beta subunit gene is associated with premature ovarian failure (2008), Fertil. Steril., 89, 728-731.
[Nakai 2008] Nakai, T.; Kuramitsu, S.; Kamiya, N. Structural bases for the specific interactions between the E2 and E3 components of the Thermus thermophilus 2-oxo acid dehydrogenase complexes (2008), J. Biochem., 143, 747-758.
[Islam 2007] Islam, M.M.; Wallin, R.; Wynn, R.M.; Conway, M.; Fujii, H.; Mobley, J.A.; Chuang, D.T.; Hutson, S.M. A novel branched-chain amino acid metabolon. Protein-protein interactions in a supramolecular complex (2007), J. Biol. Chem., 282, 11893-11903.
[Li 2007] Li, J.; Machius, M.; Chuang, J.L.; Wynn, R.M.; Chuang, D.T. The two active sites in human branched-chain alpha-keto acid dehydrogenase operate independently without an obligatory alternating-site mechanism (2007), J. Biol. Chem., 282, 11904-11913.
[Matsumoto 2010] Matsumoto, H.; Akita, K.; Sakai, R.; Shimomura, Y. Analysis of branched-chain alpha-keto acid dehydrogenase complex activity in rat tissues using alpha-keto[1-13C]isocaproate as substrate (2010), Anal. Biochem., 399, 1-6.
[Skvorak 2009a] Skvorak, K.J. Animal models of maple syrup urine disease (2009), J. Inherit. Metab. Dis., 32, 229-246.
[Bajotto 2009] Bajotto, G.; Murakami, T.; Nagasaki, M.; Sato, Y.; Shimomura, Y. Decreased enzyme activity and contents of hepatic branched-chain alpha-keto acid dehydrogenase complex subunits in a rat model for type 2 diabetes mellitus (2009), Metab. Clin. Exp., 58, 1489-1495.
[Skvorak 2009b] Skvorak, K.J.; Paul, H.S.; Dorko, K.; Marongiu, F.; Ellis, E.; Chace, D.; Ferguson, C.; Gibson, K.M.; Homanics, G.E.; Strom, S.C. Hepatocyte transplantation improves phenotype and extends survival in a murine model of intermediate maple syrup urine disease (2009), Mol. Ther., 17, 1266-1273.
[Knapik-Czajka 2013] Knapik-Czajka, M. Stimulation of rat liver branched-chain alpha-keto acid dehydrogenase activity by low doses of bezafibrate (2013), Toxicology, 306, 101-107.
[Cole 2012] Cole, J.T.; Sweatt, A.J.; Hutson, S.M. Expression of mitochondrial branched-chain aminotransferase and alpha-keto-acid dehydrogenase in rat brain: implications for neurotransmitter metabolism (2012), Front. Neuroanat., 6, 18.
[Brautigam 2011] Brautigam, C.A.; Wynn, R.M.; Chuang, J.L.; Naik, M.T.; Young, B.B.; Huang, T.H.; Chuang, D.T. Structural and thermodynamic basis for weak interactions between dihydrolipoamide dehydrogenase and subunit-binding domain of the branched-chain alpha-ketoacid dehydrogenase complex (2011), J. Biol. Chem., 286, 23476-23488.
[Knapik-Czajka 2014] Knapik-Czajka, M. Simvastatin increases liver branched-chain alpha-ketoacid dehydrogenase activity in rats fed with low protein diet (2014), Toxicology, 325, 107-114.
[Tso 2013] Tso, S.C.; Qi, X.; Gui, W.J.; Chuang, J.L.; Morlock, L.K.; Wallace, A.L.; Ahmed, K.; Laxman, S.; Campeau, P.M.; Lee, B.H.; Hutson, S.M.; Tu, B.P.; Williams, N.S.; Tambar, U.K.; Wynn, R.M.; Chuang, D.T. Structure-based design and mechanisms of allosteric inhibitors for mitochondrial branched-chain alpha-ketoacid dehydrogenase kinase (2013), Proc. Natl. Acad. Sci. USA, 110, 9728-9733.
[Jia 2016] Jia, F.; Cui, M.; Than, M.T.; Han, M. Developmental defects of Caenorhabditis elegans lacking branched-chain alpha-ketoacid dehydrogenase are mainly caused by monomethyl branched-chain fatty acid deficiency (2016), J. Biol. Chem., 291, 2967-2973.
[Lee 2015] Lee, D.W.; Ng, B.G.; Kim, B.S. Increased valinomycin production in mutants of Streptomyces sp. M10 defective in bafilomycin biosynthesis and branched-chain alpha-keto acid dehydrogenase complex expression (2015), J. Ind. Microbiol. Biotechnol., 42, 1507-1517.
[Kumaran 2013] Kumaran, S.; Patel, M.S.; Jordan, F. Nuclear magnetic resonance approaches in the study of 2-oxo acid dehydrogenase multienzyme complexes - a literature review (2013), Molecules, 18, 11873-11903.
[Kadota 2013] Kadota, Y.; Toyoda, T.; Kitaura, Y.; Adams, S.H.; Shimomura, Y. Regulation of hepatic branched-chain alpha-ketoacid dehydrogenase complex in rats fed a high-fat diet (2013), Obes. Res. Clin. Pract., 7, e439-e444.
[Peng 2015] Peng, C.; Uygun, S.; Shiu, S.H.; Last, R.L. The impact of the branched-chain ketoacid dehydrogenase complex on amino acid homeostasis in Arabidopsis (2015), Plant Physiol., 169, 1807-1820.
[Song 2015] Song, C.; Li, H.; Sheng, L.; Zhang, X. Characterization of the interaction between superoxide dismutase and 2-oxoisovalerate dehydrogenase (2015), Gene, 568, 1-7 .
[Cui 2017] Cui, Q.; Zhou, F.; Liu, W.; Tao, Y. Avermectin biosynthesis stable functional expression of branched chain alpha-keto acid dehydrogenase complex from Streptomyces avermitilis in Escherichia coli by selectively regulating individual subunit gene expression (2017), Biotechnol. Lett., 39, 1567-1574 .
[Knapik-Czajka 2021] Knapik-Czajka, M.; Jurczyk, M.; Bielen, J.; Aleksandrovych, V.; Gawedzka, A.; Stach, P.; Drag, J.; Gil, K. Effect of 5-fluorouracil on branched-chain alpha-keto acid dehydrogenase (BCKDH) complex in rats heart (2021), Folia Med. Crac., 61, 121-129 .
[Singh 2018] Singh, V.K.; Sirobhushanam, S.; Ring, R.P.; Singh, S.; Gatto, C.; Wilkinson, B.J. Roles of pyruvate dehydrogenase and branched-chain alpha-keto acid dehydrogenase in branched-chain membrane fatty acid levels and associated functions in Staphylococcus aureus (2018), J. Med. Microbiol., 67, 570-578 .
[Hull 2018] Hull, J.; Usmari Moraes, M.; Brookes, E.; Love, S.; Conway, M. Distribution of the branched-chain alpha-ketoacid dehydrogenase complex E1alpha subunit and glutamate dehydrogenase in the human brain and their role in neuro-metabolism (2018), Neurochem. Int., 112, 49-58 .